Pathway figure: In silico gene knockout prediction using a hybrid of Bat algorithm and minimization of metabolic adjustment
Paper: In silico gene knockout prediction using a hybrid of Bat algorithm and minimization of metabolic adjustment. Mei Yen Man, et al. J Integr Bioinform. 2021 Sep;18(3):20200037. PMC8573224, F5
Text mining of the figure suggests these Homo sapiens genes: HPR, PTS, GAPDH, ADA, MAL, HLA-DRB1, ACE, CS, CIT, RPE, EDA

Caption: Metabolic pathway of Escherichia coli for lactate. The crosses with red, blue, and green color respectively denote the first, second, and third set of gene knockout list respectively.
